Synthetic pathway for synthesis of 5-imidazolone derivatives
PMC2810063
